Organism: Caenorhabditis elegans

Receptors in cell-cell communication lists:
1. ptc-3 (Protein patched homolog 3): listed by Armingol 2022; Hedgehog signaling; secreted; DHH to PTCH2; literature supported

Ligand: wrt-1
Protein name: Warthog protein 1